Pathway figure: Dawn of precision medicine in diffuse-type gastric cancer
Paper: The dawn of precision medicine in diffuse-type gastric cancer. Akira Ooki, et al. Ther Adv Med Oncol. 2022;14:17588359221083049. PMC8908406, F1
Candidate Homo sapiens genes, from OCR of the figure and alias matching: CPO, RHOA, SMAD2, SMAD3, SMAD4, GSK3B, FGFR2, FRS2, GRB2, MTOR, HGF

Caption: Pivotal signaling pathways, including CLDN18.2, TGF-β, FGFR2, and MET, in DGC.MET and FGFR2 are members of the RTK family. Binding the ligands, such as hepatocyte growth factor (HGF) and fibroblast growing factors (FGFs), to the RTK receptor leads to cytoplasmic tyrosine phosphorylation, resulting in the activation of MAPK and PI3 K-AKT signaling via the recruitment of various effector molecules, such as growth factor receptor-bound 2 (GRB2), GRB2-associated binding protein 1 (GAB1) son of sevenless (SOS), and phospholipase C-γ (PLC-γ). FGFR2 activates not only MAPK and PI3 K-AKT signaling via FGFR substrate 2 (FRS2) as an adaptor protein, but also FRS2-independent cascades, including protein kinase C (PKC)-glycogen synthase kinase 3β (GSK3β)-β-catenin axis, Janus kinase (JAK)-signal transducer and activator of transcription (STAT) axis, and c-Jun-Yes-associated protein1 (YAP1) axis. Activated ras homolog family member A (RhoA) interacts with downstream effectors, including Rho-associated, coiled-coil-containing protein kinase (ROCK), and focal adhesion kinase (FAK). CLDN18.2 may interact with the RhoA signaling pathway. YAP1 is activated by RhoA signaling, in addition to the Hippo and FGFR2 signaling pathways. The canonical TGF-β signaling pathway involves ligand-dependent assembly of a heteromeric receptor complex and subsequent accumulation of Smad proteins as transcriptional regulators in the nucleus. The mammalian target of the rapamycin (mTOR) pathway is frequently dysregulated in DGC via overexpression of phosphorylated mTOR and PI3 K-AKT signaling activated by PTEN loss and RTKs, such as MET and FGFR2. ADCs, antibody–drug conjugates; BiTE, bispecific T cell engager; CAR-T, chimeric antigen receptor T; DAG, diacylglycerol; GAP, GTPase-activating protein; GEF, guanine nucleotide exchange factor; HSPG, heparan sulfate proteoglycan; IP3, inositol-1,4,5-trisphosphate; PIP2, phosphatidylinositol-4,5-biphosphate; TKIs, tyrosine kinase inhibitors.
